Pathway figure: Multi-influential genetic interactions alter behaviour and cognition through six main biological cascades in Down syndrome mouse models
Paper: Multi-influential genetic interactions alter behaviour and cognition through six main biological cascades in Down syndrome mouse models. Arnaud Duchon, et al. Hum Mol Genet. 2021 May 1;30(9):771-788. PMC8161522, F3
Possible Homo sapiens genes, matched automatically to the figure's text: GSK3B, DYRK1A, SNAR-E, NPY, ENG, NPAS4, REN, RHOA, TH, TK1, TF
Possible Mus musculus genes, matched automatically to the figure's text: Gsk3b, da, Dyrk1a, Saa, Npy, Eng, am, Npas4, Rhoa, Th, Tk1

Caption: Protein-protein interaction networks involving DEGs linked to the synaptic function. (A) STRING04 MinPPINet of genes involved in synaptic function visualized using the edge weighed spring embedded layout by betwenness index in Cytoscape. The network was built by querying STRING and selecting the PPIs with a medium confidence score (CS = 0.4) coming from all sources of evidence. The shapes of the nodes represent the following information: Shapes: i) Pallid pink ellipses: represent connecting proteins added to assure the full connectivity of the network; ii) pink octagons, represent Hsa21 syntenic genes in mouse not identified as contributing to the meta-pathway dysregulation by GAGE; iii) green inner coloured ellipses, genes identified by GAGE after q-val <0.1 cut off to be contributing even slightly, to any pathway of those found dysregulated inside the meta-pathway. If the size is similar to the octagons, they are also HSA21 syntenic genes in mouse. Additionally, the border colour represents the mouse model multi group where those genes are found altered in; iv) diamonds, genes identified by GAGE after q-val <0.1 cut off and also by FCROS as DEGs. (B) Network Structure Decomposition of the STRING04 MinPPINet. Highlighting in different colors the interactions of GSK3β, NPY, SNARE proteins, DYRK1A and RHOA respectively. In the case of NPAS4, the interactions coloured correspond up to the first level interactions. (C) The six RegPPINets were extracted from the selection of each fo the following proteins and their 2nd interactors from STRING04 MinPPINet: RHOA, DYRK1A, GSK3β, NPY, SNARE proteins and NPAS4. Then, those were further annotated with regulatory information using REACTOME (See ). The shapes of the nodes represent the following information: Shapes: i) Pallid pink ellipses: represent connecting proteins added to assure the full connectivity of the network; ii) pink octagons, represent HSA21 syntenic genes in mouse not identified as contributing to the meta-pathway dysregulation by GAGE; iii) green inner coloured ellipses, genes identified by GAGE after q-val <0.1 cut off to be contributing even slightly, to any pathway of those found dysregulated inside the meta-pathway. If the size is similar to the octagons, they are also Hsa21 syntenic genes in mouse. Additionally, the border colour represents the mouse model multi group where those genes are found altered in; iv) diamonds, genes identified by GAGE after q-val <0.1 cut off and also by FCROS as DEGs. The edges colored represent the type of interaction annotated by following the PathPPI classification (), and ReactomeFIViz annotations as follows i) The GErel edges indicating expression were colored in blue and repression in yellow. ii) PPrel edges indicating activation were coloured in green, inhibition in red. iii) Interactions between proteins known to be part of complexes in violet. iv) Predicted interactions were represented in grey including the PPI interactions identified by STRING DB () after merging both networks.
